Dab1 (disabled 1)
Mus musculus, PhosphoSitePlus regulatory sites

Protein type: Adaptor/scaffold
UniProt: P97318-2

Modified sites with a known effect (15):
- Y185 phosphorylation: KQCEQAVyQTILEED | function: molecular association, regulation; intracellular localization | process: neural plasticity; cell differentiation, induced; cell motility, altered; cytoskeletal reorganization | protein binding: Src (induced); SOCS1 (induced); PIK3R1 (induced) | note: alternatively spliced variants | PMID 14517291; 19796633; 22586277
- Y198 phosphorylation: EDVEDPVyQYIVFEA | function: molecular association, regulation; intracellular localization | process: neural plasticity; cell differentiation, induced; cell motility, altered; cytoskeletal reorganization | protein binding: Src (induced); SOCS1 (induced); PIK3R1 (induced) | note: alternatively spliced variants | PMID 14517291; 19796633; 22586277
- Y200 phosphorylation: VEDPVYQyIVFEAGH | process: neural plasticity; cell differentiation, induced; cytoskeletal reorganization | note: alternatively spliced variants | PMID 14517291; 22586277
- Y220 phosphorylation: PETEENIyQVPTSQK | function: molecular association, regulation; intracellular localization | process: neural plasticity; cell differentiation, induced; cell motility, altered; cell adhesion, altered; cytoskeletal reorganization; cell growth, altered | protein binding: Src (induced); CRKL (induced); SOCS1 (induced); NCK2 (induced); CRK (induced); PIK3R1 (induced) | note: alternatively spliced variants | PMID 14517291; 15062102; 15091337; 15110774; 19796633; 22586277
- Y232 phosphorylation: SQKKEGVyDVPKSQP | function: molecular association, regulation; intracellular localization | process: neural plasticity; cell differentiation, induced; cell motility, altered; cell adhesion, altered; cytoskeletal reorganization | protein binding: Src (induced); CRKL (induced); SOCS1 (induced); NCK2 (induced); PIK3R1 (induced) | note: alternatively spliced variants | PMID 14517291; 15062102; 15091337; 19796633; 22586277
- S246 phosphorylation: PVSSLVQsPAAERAE | function: protein degradation; phosphorylation | note: enhances tyrosine phosphorylation and protein degradation | PMID 16529723
- T385 phosphorylation: AMFQGPLtPLATVPG | function: phosphorylation | note: inhibits tyrosine phosphorylation | PMID 16529723
- S400 phosphorylation: TNDSARSsPQSDKPR | function: molecular association, regulation; intracellular localization; phosphorylation | process: signaling pathway regulation | protein binding: SH3KBP1 (disrupted) | note: regulates trafficking of reelin receptors and hence Reelin signaling pathway; inhibits tyrosine phosphorylation | PMID 16529723; 23506116
- T470 phosphorylation: DISQLNLtPVTSTTP | function: phosphorylation | note: inhibits tyrosine phosphorylation | PMID 16529723
- T476 phosphorylation: LTPVTSTtPSTNSPP | function: phosphorylation | note: inhibits tyrosine phosphorylation | PMID 16529723
- S481 phosphorylation: STTPSTNsPPTPAPR | function: phosphorylation | note: inhibits tyrosine phosphorylation | PMID 16529723
- T484 phosphorylation: PSTNSPPtPAPRQSS | function: phosphorylation | note: inhibits tyrosine phosphorylation | PMID 16529723
- S491 phosphorylation: TPAPRQSsPSKSSAS | function: molecular association, regulation; intracellular localization; phosphorylation | process: signaling pathway regulation | protein binding: SH3KBP1 (disrupted) | note: regulates trafficking of reelin receptors and hence Reelin signaling pathway | PMID 16529723; 18076569; 23506116
- S515 phosphorylation: IFEEGFEsPSKSEEQ | function: phosphorylation | note: inhibits tyrosine phosphorylation | PMID 16529723
- S550 phosphorylation: EPSGDNIsPQDGS__ | function: phosphorylation | note: inhibits tyrosine phosphorylation | PMID 16529723
